Aphrodisiac Performance of Bioactive Compounds from Mimosa pudica Linn.: In Silico Molecular Docking and Dynamics Simulation Approach
Aphrodisiac Performance of Bioactive Compounds from Mimosa pudica Linn.: In Silico Molecular Docking and Dynamics Simulation Approach. Chandrasekar Palanichamy, et al. Molecules. 2022 Jun;27(12):3799. PMC9229059, F1

The signaling pathway of phosphodiesterase type 5 (PDE5).

Possible Homo sapiens genes, matched automatically to the figure's text: NPPA, MYH6, GNA13, SRF, VASP, NOS3, AKT3, ATP1B4, RAF1, PIK3R6, ADRB1, INSR, NPR2, TRPC6, RHOA, RGS2, PLCB1, KNG1, GNA11, PDE3A, ITPR1, MAP2K1, MRM1, SLC8A2, GATA4, NPR1, PRKCE, BAD, NPPB, IRS1, ADCY1, PPP3CA, OPRD1, CACNA1C, PPP1R12A, ROCK1, CALML6, ATP2B1, CD44, MYL9, PPIF, INS, PDE2A, MYLK4, NPPC, PLN, CREB3
